Relations of Homo sapiens COX6C in Recon X, through Pathway Commons
Pathway Commons derived these pairs by rule from the database's reactions. Any PMIDs belong to those reactions, and may not test the pair.

COX6C catalyses a step that follows the step catalysed by ALDH1B1 [PMID 10453733, 10869362, 11047755, 12241082]; ALDH2 [PMID 10453733, 10869362, 11047755, 12241082]; ALDH3A2 [PMID 10453733, 10869362, 11047755, 12241082]; ALDH7A1 [PMID 10453733, 10869362, 11047755, 12241082]; ALDH9A1 [PMID 10453733, 10869362, 11047755, 12241082]; CYB5D1 [PMID 10869362, 12241082, 18831974]; SUOX [PMID 10869362, 12241082, 14729666]; VNN1 [PMID 10453733, 10869362, 11047755, 12241082]; VNN2 [PMID 10453733, 10869362, 11047755, 12241082]; VNN3P [PMID 10453733, 10869362, 11047755, 12241082].
COX6C catalyses a step that precedes the step catalysed by ALDH1B1 [PMID 10453733, 10869362, 11047755, 12241082]; ALDH2 [PMID 10453733, 10869362, 11047755, 12241082]; ALDH3A2 [PMID 10453733, 10869362, 11047755, 12241082]; ALDH7A1 [PMID 10453733, 10869362, 11047755, 12241082]; ALDH9A1 [PMID 10453733, 10869362, 11047755, 12241082]; CYB5D1 [PMID 10869362, 12241082, 18831974]; SOD2 [PMID 9376114, 10869362, 12241082, 12649272]; SUOX [PMID 10869362, 12241082, 14729666]; VNN1 [PMID 10453733, 10869362, 11047755, 12241082]; VNN2 [PMID 10453733, 10869362, 11047755, 12241082]; VNN3P [PMID 10453733, 10869362, 11047755, 12241082].
COX6C controls consumption of ferrocytochrome c [PMID 10869362, 12241082].
COX6C controls production of ferricytochrome c [PMID 10869362, 12241082]; superoxide [PMID 10869362, 12241082].
COX6C is in a complex with COX4I1 [PMID 14681455, 23260140, 30030361, 30030519]; COX4I2; COX5A [PMID 14681455, 23260140, 30030361, 30030519]; COX5B [PMID 14681455, 30030361, 30030519]; COX6A1 [PMID 14681455, 30030361, 30030519]; COX6A2; COX6B1 [PMID 14681455, 30030361, 30030519]; COX6B2; COX7A1; COX7A2 [PMID 14681455, 30030361, 30030519]; COX7A2L; COX7B [PMID 14681455, 30030361, 30030519]; COX7B2; COX7C [PMID 14681455, 30030361, 30030519]; COX8A [PMID 14681455, 30030361, 30030519]; COX8C.